A biochemical reaction

Equation
7-Methylguanosine 5'-phosphate + H2O <=> N7-Methylguanosine + Orthophosphate

Compounds
- H2O (C00001, H2O)
- Orthophosphate (C00009, H3PO4)
- 7-Methylguanosine 5'-phosphate (C03998, C11H17N5O8P)
- N7-Methylguanosine (C20674, C11H16N5O5)

Substrate-product pairs
- 7-Methylguanosine 5'-phosphate / N7-Methylguanosine (RC00017)

This reaction is N7-methyl-GMP phosphohydrolase.
KEGG reaction R10546

Enzymes
- 7-methylguanosine nucleotidase (EC 3.1.3.91)

Cross-references
- RHEA: 37110
